Curated chemical-gene interactions, Comparative Toxicogenomics Database
Organism: Cavia porcellus

The compound results in increased expression of protein:
- BAX, TGFB1 (PMID 23542815)
- SP1 (PMID 23103450)

The compound results in decreased activity of protein:
- CAT, GSR (PMID 24948398)
- PTEN (PMID 21097842)

The compound results in increased activity of protein:
- CASP3 (PMID 23542815)
- GPT (PMID 24948398)

The compound results in decreased expression of protein:
- BCL2 (PMID 23542815)

The compound results in increased oxidation of protein:
- PTEN (PMID 21097842)

Interactions in context:
- the compound results in increased phosphorylation of and results in increased activity of AKT1 protein (PMID 21097842)
- HTS 466284 inhibits the reaction [the compound results in increased expression of BAX protein] (PMID 23542815)
- HTS 466284 inhibits the reaction [the compound results in decreased expression of BCL2 protein] (PMID 23542815)
- HTS 466284 inhibits the reaction [the compound results in increased activity of CASP3 protein] (PMID 23542815)
- [the compound results in increased expression of SP1 protein] which results in increased expression of KCNH2 mRNA (PMID 23103450)
- [the compound results in increased expression of SP1 protein] which results in increased expression of KCNH2 protein (PMID 23103450)
- the compound results in increased phosphorylation of and results in increased activity of MAPK1 protein (PMID 23542815)
- HTS 466284 inhibits the reaction [the compound results in increased phosphorylation of and results in increased activity of MAPK1 protein] (PMID 23542815)
- the compound results in increased phosphorylation of and results in increased activity of MAPK3 protein (PMID 23542815)
- HTS 466284 inhibits the reaction [the compound results in increased phosphorylation of and results in increased activity of MAPK3 protein] (PMID 23542815)
- Acetylcysteine inhibits the reaction [the compound results in increased oxidation of PTEN protein] (PMID 21097842)

Effects on cell and tissue processes:
- the compound results in decreased glutathione biosynthetic process, in Erythrocytes (PMID 24948398)
- the compound results in decreased glutathione transferase activity, in Erythrocytes (PMID 24948398)
- the compound results in increased lactate dehydrogenase activity, in Serum (PMID 24948398)
- the compound results in increased lipid catabolic process, in Serum (PMID 24948398)
- the compound results in increased negative regulation of potassium ion transport, in Cells, Cultured (PMID 23474023)
- Thioctic Acid inhibits the reaction [the compound results in increased negative regulation of potassium ion transport], in Cells, Cultured (PMID 23474023)
- the compound results in increased positive regulation of apoptotic process, in Heart (PMID 23542815)
- the compound results in increased regulation of intracellular signal transduction, in Heart (PMID 23542815)
- the compound results in decreased superoxide dismutase activity, in Erythrocytes (PMID 24948398)

Compound: Arsenic Trioxide (MeSH D000077237)
